Regulator: SETSIP (SET like protein)
Species: Homo sapiens
Database: CollecTRI2
Regulator class: candidate transcription cofactor
Content: signed links from curated resources and from text mining of abstracts (ExTRI2); counts in brackets are statements of an increase or a decrease

Activated targets (1):
- CDH5 (cadherin 5): ExTRI2; PMID 22869753

Repressed targets (2):
- PPP2CA (protein phosphatase 2 catalytic subunit alpha): ExTRI2; PMID 30224541
- TP53 (tumor protein p53): ExTRI2 (0 up, 2 down); PMID 30224541

Targets with no sign in the literature, given a positive sign by the database's default rules (1):
- CYP17A1 (cytochrome P450 family 17 subfamily A member 1): ExTRI2; PMID 10847589
